Escherichia coli K-12 MG1655: enzymatic reactions outside pathways, EC 1.16

Source: EcoCyc

Reactions:
- 2 ferric (2,3-dihydroxybenzoylserine)3 + NADPH + 11 H+ => 2 Fe2+ + 2 (2,3-dihydroxybenzoylserine)3 + NADP+ (EC 1.16.1.9; RXN0-6941)
   enzyme: ferric-chelate reductase, encoded by nfeF (b3070); Km NADPH 62.4 µM, ferric dicitrate 13.4 µM, ferric enterobactin complex 0.4 µM, ferric (2,3-dihydroxybenzoylserine)3 1.8 µM; evidence: experimental, PMID 22098718. Note: The enzyme is most active with the hydrolyzed ferric triscatecholate complex, but is able to utilize intact ferric triscatecholates and ferric dicitrate with lower catalytic efficiency [PMID 22098718].
- a ferric hydroxamate complex + a reduced electron acceptor => a hydroxamate siderophore + an oxidized electron acceptor + Fe2+ (EC 1.16.99; RXN0-7426)
   enzyme: ferric-siderophore reductase FhuF, encoded by fhuF (b4367); cofactors: [2Fe-2S] iron-sulfur cluster; evidence: experimental, PMID 14756576, 9990318
- 4 Fe2+ + 4 H+ + oxygen => 4 Fe3+ + 2 H2O (EC 1.16.3.1; RXN0-1483; location: periplasmic space (sensu Gram-negative Bacteria), cytosol)
   enzyme: ferroxidase, encoded by cueO (b0123); activated by Cu2+; Km Fe2+ 129 µM, Fe2+ 70 µM; kcat Fe2+ 3.58333 /s; evidence: experimental, PMID 11466290, 15516598
   enzyme: ferroxidase, encoded by bfr (b3336); inhibited by Zn2+; evidence: experimental, PMID 8526846, 10769150, 12124394, 14636073
- 2 Cu2+ + NADH => 2 Cu+ + NAD+ + H+ (EC 1.16.1; R170-RXN)
   enzyme: NADH cupric reductase, encoded by ndh (b1109); cofactors: FAD, Cu+; Km Cu2+ 0.022 µM, NADH 6.1 µM; evidence: experimental, PMID 7487066, 10510271, 12176061. Note: The enzyme is specific for copper and does not reduce Fe(III) to Fe(II) [PMID 10510271].
- 4 Cu+ + 4 H+ + oxygen => 4 Cu2+ + 2 H2O (EC 1.16.3.4; RXN0-2945; location: periplasmic space (sensu Gram-negative Bacteria))
   enzyme: cuprous oxidase, encoded by cueO (b0123); cofactors: Cu2+; inhibited by Ag+; Km Cu+ 165 µM; kcat Cu+ 15.2333 /s; evidence: experimental, PMID 15516598
- 2 iron(III)-[N-(2,3-dihydroxybenzoyl)-L-serine] complex + NADPH + 3 H+ => 2 Fe2+ + 2 N-(2,3-dihydroxybenzoyl)-L-serine + NADP+ (EC 1.16.1.9; RXN0-7313)
   enzyme: ferric-chelate reductase, encoded by nfeF (b3070); evidence: curator inference
- 4 Fe2+ + oxygen + 6 H2O => 4 [FeO(OH)] monomer + 8 H+ (EC 1.16.3.2; RXN-15294)
   enzyme: non-heme bacterial ferritin, encoded by ftnA (b1905); inhibited by Zn2+; evidence: experimental, PMID 9720927, 10387019, 16229472. Note: Thermodynamic parameters of Fe2+ binding to the binding sites within FtnA have been determined [PMID 16229472].
- 2 siderophore-bound Fe(III) + NADPH + H+ => 2 Fe2+ + 2 siderophore + NADP+ (EC 1.16.1.9; RXN0-6555)
   enzyme: ferric-chelate reductase, encoded by nfeF (b3070); Km ferric enterobactin complex 0.4 µM, NADPH 43 µM; evidence: experimental, PMID 21097627, 22098718. Note: The enzyme is specific for NADPH [PMID 21097627].
